# GPR39
Type: protein
Organism: Homo sapiens
Identifier: O43194
Protein name: G protein-coupled receptor 39

Targets:
1. GPR39 up-regulates the activity of GNA11 by binding. PMID 35302493
2. GPR39 up-regulates the activity of GNA13 by binding. PMID 35302493
3. GPR39 up-regulates the activity of GNA14 by binding. PMID 35302493
4. GPR39 up-regulates the activity of GNA15 by binding. PMID 35302493
5. GPR39 up-regulates the activity of GNAI1 by binding. PMID 35302493
6. GPR39 up-regulates the activity of GNAI2 by binding. PMID 35302493
7. GPR39 up-regulates the activity of GNAO1 by binding. PMID 35302493
8. GPR39 up-regulates the activity of GNAQ by binding. PMID 35302493